7 reactions in ModelSEED biochemistry, ordered through shared intermediates.

1. indoleamine 2,3-dioxygenase (rxn25059): O2 + L-Tryptophan => N-Formyl-L-kynurenine. EC 1.13.11.11, 1.13.11.52
2. formylkynureninase (rxn19202): H2O + N-Formyl-L-kynurenine <=> Formate + H+ + Kynurenine. EC 3.5.1.9
3. L-kynurenine-3-hydroxylase (rxn19994): NADPH + O2 + H+ + Kynurenine => H2O + NADP + 3-Hydroxykynurenine. EC 1.14.13.9
4. unnamed reaction (rxn41498): S-Adenosyl-L-methionine + 3-Hydroxykynurenine => S-Adenosyl-homocysteine + H+ + 3-hydroxy-4-methyl-L-kynurenine. EC 2.1.1.M26
5. unnamed reaction (rxn45582): H2O + 3-hydroxy-4-methyl-L-kynurenine => L-Alanine + H+ + 3-Hydroxy-4-methylanthranilate. EC 3.7.1.M2; dG'0 -13.9 +/- 0.6 kcal/mol (eQuilibrator)
6. Kynurenine 3-monooxygenase (rxn13171): NADPH + O2 + H+ + L-Kynurenine => H2O + NADP + 3-Hydroxykynurenine. EC 1.14.13.9
7. unnamed reaction (rxn41825): H2O + N-Formyl-L-kynurenine => Formate + H+ + L-Kynurenine. EC 3.5.1.9

The MetaCyc pathway above is 3-hydroxy-4-methyl-anthranilate biosynthesis II.
Classes: 3-hydroxy-4-methyl-anthranilate biosynthesis; Secondary Metabolite Biosynthesis